Pathway figure: Working model of AST IV
Paper: Astragaloside IV mitigates influenza-induced inflammatory responses by suppressing the Wnt/β-catenin signalling pathway in alveolar macrophages. Jianli Tang, et al. Vet Res. 2025 Apr 30;56(NA). PMC12042467, F8
Text mining of the figure suggests these Homo sapiens genes: GOT1, SLC17A5, WNT1, WNT2, WNT2B, WNT3, WNT3A, WNT4, WNT6, WNT7A, WNT7B, WNT8A, WNT8B, WNT9A, WNT9B, WNT10A, WNT10B, WNT11, WNT16, WNT5A, WNT5B, RPSA, LRP1, PTPRA, MVP, FZD1, FZD10, FZD2, FZD3, FZD4, FZD5, FZD6, FZD7, FZD8, FZD9, CTNNB1, HIF1A

Caption: Working model of AST IV. AST IV mitigates IAV-induced lung inflammation by suppressing the Wnt/β-catenin signalling pathway, reducing glycolysis, and preserving mitochondrial fitness in AM
